Kinetic measurements of one enzymatic reaction
Aspergillus oryzae: Aminopeptidases (EC 3.4.11).
  - forward direction; recombinant; pH 7.5, 21 °C; Km(Leu-p-nitroanilide) 0.007 M, kcat/Km(Leu-p-nitroanilide) 516.7 M^-1 s^-1, kcat 3.5 s^-1
Escherichia coli: membrane alanyl aminopeptidase (EC 3.4.11.2), pepN (P04825). Source: Discovery of potent and selective inhibitors of the Escherichia coli M1-aminopeptidase via multicomponent solid-phase synthesis of tetrazole-peptidomimetics (PMID 30544037).
  - forward direction; rate law Michaelis-Menten; recombinant; pH 8, 25 °C; Km(Leu-p-nitroanilide) 0.00012 M, concentration(Leu-p-nitroanilide) 1.875e-05 to 0.0012 M
  - forward direction; inhibited by N-[(1-Benzyl-1H-tetrazol-5-yl)(furan-2-yl)methyl]tryptophan; recombinant; pH 8, 25 °C; concentration(Leu-p-nitroanilide) 1.875e-05 to 0.0012 M, Km(Leu-p-nitroanilide) 7.132e-05 M, concentration(N-[(1-Benzyl-1H-tetrazol-5-yl)(furan-2-yl)methyl]tryptophan) 1.56e-06 M
  - forward direction; inhibited by N-[(1-Benzyl-1H-tetrazol-5-yl)(furan-2-yl)methyl]tryptophan; recombinant; pH 8, 25 °C; concentration(N-[(1-Benzyl-1H-tetrazol-5-yl)(furan-2-yl)methyl]tryptophan) 3.125e-06 M, Km(Leu-p-nitroanilide) 6.928e-05 M, concentration(Leu-p-nitroanilide) 1.875e-05 to 0.0012 M
  - forward direction; inhibited by N-[(1-Benzyl-1H-tetrazol-5-yl)(furan-2-yl)methyl]tryptophan; recombinant; pH 8, 25 °C; concentration(N-[(1-Benzyl-1H-tetrazol-5-yl)(furan-2-yl)methyl]tryptophan) 6.25e-06 M, Km(Leu-p-nitroanilide) 6.137e-05 M, concentration(Leu-p-nitroanilide) 1.875e-05 to 0.0012 M
  - forward direction; inhibited by O-Benzyl-N-[(1-cyclohexyl-1H-tetrazol-5-yl)methyl]-L-tyrosine
  - forward direction; inhibited by O-Benzyl-N-[(1-cyclohexyl-1H-tetrazol-5-yl)(4-methoxyphenyl)methyl]-L-tyrosine
  - forward direction; inhibited by N-[(1-Cyclohexyl-1H-tetrazol-5-yl)methyl]-L-tryptophan
  - forward direction; inhibited by N-[(1-Cyclohexyl-1H-tetrazol-5-yl)(furan-2-yl)methyl]-L-tryptophan
  - forward direction; inhibited by N-[(1-Cyclohexyl-1H-tetrazol-5-yl)(4-methoxyphenyl)methyl]-L-tryptophan
  - forward direction; inhibited by N-[(1-Cyclohexyl-1H-tetrazol-5-yl)(1H-imidazol-2-yl)methyl]-L-tryptophan
  - forward direction; inhibited by N-[(1-Cyclohexyl-1H-tetrazol-5-yl)(pyridin-3-yl)methyl]-L-tryptophan
  - forward direction; inhibited by N-[(1-Cyclohexyl-1H-tetrazol-5-yl)(1H-imidazol-2-yl)methyl]-L-valine
  - forward direction; inhibited by N-[(1-Cyclohexyl-1H-tetrazol-5-yl)(pyridin-3-yl)methyl]-L-valine
  - forward direction; inhibited by N-[(1-Benzyl-1H-tetrazol-5-yl)(furan-2-yl)methyl]tryptophan
  - forward direction; inhibited by N-[(1-Benzyl-1H-tetrazol-5-yl)(4-methoxyphenyl)methyl]tryptophan
  - forward direction; inhibited by N-[(1-Benzyl-1H-tetrazol-5-yl)(1H-imidazol-2-yl)methyl]tryptophan
  - forward direction; inhibited by N-[(1-Benzyl-1H-tetrazol-5-yl)methyl]-L-valine
  - forward direction; inhibited by N-[(1-Cyclohexyl-1H-tetrazol-5-yl)(4-methoxyphenyl)methyl]-L-valine
  - forward direction; inhibited by N-[(1-Benzyl-1H-tetrazol-5-yl)(1H-imidazol-2-yl)methyl]-L-valine
  - forward direction; inhibited by N-{[1-(3-Phenylpropyl)-1H-tetrazol-5-yl]methyl}-L-valine
  - forward direction; inhibited by N-{(4-Methoxyphenyl)[1-(3-phenylpropyl)-1H-tetrazol-5-yl]methyl}-L-valine
  - forward direction; inhibited by N-{1H-Imidazol-2-yl[1-(3-phenylpropyl)-1H-tetrazol-5-yl]methyl}-L-valine
  - forward direction; inhibited by N-[(1-Cyclohexyl-1H-tetrazol-5-yl)(furan-2-yl)methyl]-L-phenylalanine
  - forward direction; inhibited by N-[(1-Benzyl-1H-tetrazol-5-yl)(furan-2-yl)methyl]-L-phenylalanine
  - forward direction; inhibited by Bestatin
Solanum lycopersicum: leucyl aminopeptidase (EC 3.4.11.1), LAPA1 (Q10712). Source: Overexpression, purification and biochemical characterization of the wound-induced leucine aminopeptidase of tomato (PMID 10469136).
  - forward direction; activated by Mn2+; recombinant; pH 8, 37 °C; concentration(unknown compound) 0.001 mg/ml, Km(Leu-p-nitroanilide) 0.0005 M, kcat 1.067 s^-1, concentration(Mn2+) 0.0005 M
Sus scrofa: leucyl aminopeptidase (EC 3.4.11.1), LAP3 (P28839). Source: Overexpression, purification and biochemical characterization of the wound-induced leucine aminopeptidase of tomato (PMID 10469136).
  - forward direction; activated by Mn2+; recombinant; pH 8, 37 °C; Km(Leu-p-nitroanilide) 0.0025 M, concentration(unknown compound) 0.001 mg/ml, kcat 0.9167 s^-1, concentration(Mn2+) 0.0005 M
Sus scrofa: leucyl aminopeptidase (EC 3.4.11.1), LAP3 (P28839). Source: Metal binding stoichiometry and mechanism of metal ion modulation of the activity of porcine kidney leucine aminopeptidase (PMID 7295698).
  - forward direction; tissue kidney; cofactor Zn2+; pH 8, 22 °C; kcat 0.07 s^-1, Km(Leu-p-nitroanilide) 0.001 M
  - forward direction; tissue kidney; activated by Mn2+; cofactor Zn2+; pH 8, 22 °C; Km(Leu-p-nitroanilide) 0.001 M, kcat 0.9167 s^-1, concentration(Mn2+) 0.005 M
  - forward direction; tissue kidney; activated by Mg2+; cofactor Zn2+; pH 8, 22 °C; kcat 0.7 s^-1, concentration(Mg2+) 0.005 M, Km(Leu-p-nitroanilide) 0.001 M
  - forward direction; tissue kidney; inhibited by Ni2+; cofactor Zn2+; pH 8, 22 °C; concentration(Ni2+) 0.0001 M, Km(Leu-p-nitroanilide) 0.0009 M, kcat 0.05 s^-1
  - forward direction; tissue kidney; inhibited by Cu2+; cofactor Zn2+; pH 8, 22 °C; Km(Leu-p-nitroanilide) 0.001 M, concentration(Cu2+) 0.0001 M, kcat 0.03833 s^-1
  - forward direction; tissue kidney; cofactor Zn2+; pH 8, 22 °C; concentration(Zn2+) 0.0001 M, kcat 0.03333 s^-1, Km(Leu-p-nitroanilide) 0.001 M
Sus scrofa: membrane alanyl aminopeptidase (EC 3.4.11.2), ANPEP (P15145). Source: Discovery of novel non- competitive inhibitors of mammalian neutral M1 aminopeptidase (APN) (PMID 28964831).
  - forward direction; tissue kidney; rate law Michaelis-Menten; pH 8, 37 °C; concentration(Leu-p-nitroanilide) 6e-05 to 0.0075 M, concentration(unknown compound) 0.02 mg/ml, Km(Leu-p-nitroanilide) 0.000305 ± 5e-05 M
  - forward direction; tissue kidney; inhibited by 2-(7H-Benzo[c]fluoren-7-ylidenmethyl)fluoranthene; IC50(2-(7H-Benzo[c]fluoren-7-ylidenmethyl)fluoranthene) 2.95e-06 ± 1e-07 M, concentration(2-(7H-Benzo[c]fluoren-7-ylidenmethyl)fluoranthene) 3e-07 to 3e-05 M, concentration(Enzyme) 0.02 mg/ml
  - forward direction; tissue kidney; inhibited by 2-[(1-Cyano-3-phenanthryl)methyl]phenanthrene-1-carbonitrile; concentration(2-[(1-Cyano-3-phenanthryl)methyl]phenanthrene-1-carbonitrile) 3e-07 to 3e-05 M, concentration(Enzyme) 0.02 mg/ml, IC50(2-[(1-Cyano-3-phenanthryl)methyl]phenanthrene-1-carbonitrile) 2.83e-06 ± 1e-07 M
  - forward direction; tissue kidney; inhibited by N1-[[2-(4-Chlorobenzoyl)hydrazino](tetrahydro-1H-pyrrol-1-yl)methylidene]-4-[5-(2-thienyl)-3-(trifluoromethyl)-1H-pyrazol-1-yl]benzene-1-sulfonamide; IC50(N1-[[2-(4-Chlorobenzoyl)hydrazino](tetrahydro-1H-pyrrol-1-yl)methylidene]-4-[5-(2-thienyl)-3-(trifluoromethyl)-1H-pyrazol-1-yl]benzene-1-sulfonamide) 2.29e-06 ± 1e-07 M, concentration(N1-[[2-(4-Chlorobenzoyl)hydrazino](tetrahydro-1H-pyrrol-1-yl)methylidene]-4-[5-(2-thienyl)-3-(trifluoromethyl)-1H-pyrazol-1-yl]benzene-1-sulfonamide) 3e-07 to 3e-05 M, concentration(Enzyme) 0.02 mg/ml
  - forward direction; tissue kidney; inhibited by Bestatin; IC50(Bestatin) 6.13e-06 ± 1.1e-07 M, concentration(Enzyme) 0.02 mg/ml, concentration(Bestatin) 2e-08 to 0.0003 M
  - forward direction; tissue kidney; inhibited by 2-(7H-Benzo[c]fluoren-7-ylidenmethyl)fluoranthene; rate law Noncompetitive inhibition; pH 8, 37 °C; concentration(unknown compound) 0.25 mg/ml, concentration(Leu-p-nitroanilide) 0.00015 to 0.0018 M, Ki(2-(7H-Benzo[c]fluoren-7-ylidenmethyl)fluoranthene) 1.63, concentration(2-(7H-Benzo[c]fluoren-7-ylidenmethyl)fluoranthene) 5e-07 to 1e-05 M
  - forward direction; tissue kidney; inhibited by 2-[(1-Cyano-3-phenanthryl)methyl]phenanthrene-1-carbonitrile; rate law Noncompetitive inhibition; pH 8, 37 °C; concentration(unknown compound) 0.25 mg/ml, concentration(Leu-p-nitroanilide) 0.00015 to 0.0018 M, Ki(2-[(1-Cyano-3-phenanthryl)methyl]phenanthrene-1-carbonitrile) 2.9e-06 M, concentration(2-[(1-Cyano-3-phenanthryl)methyl]phenanthrene-1-carbonitrile) 5e-07 to 1e-05 M
  - forward direction; tissue kidney; inhibited by N1-[[2-(4-Chlorobenzoyl)hydrazino](tetrahydro-1H-pyrrol-1-yl)methylidene]-4-[5-(2-thienyl)-3-(trifluoromethyl)-1H-pyrazol-1-yl]benzene-1-sulfonamide; rate law Noncompetitive inhibition; pH 8, 37 °C; concentration(unknown compound) 0.25 mg/ml, concentration(N1-[[2-(4-Chlorobenzoyl)hydrazino](tetrahydro-1H-pyrrol-1-yl)methylidene]-4-[5-(2-thienyl)-3-(trifluoromethyl)-1H-pyrazol-1-yl]benzene-1-sulfonamide) 5e-07 to 1e-05 M, concentration(Leu-p-nitroanilide) 0.00015 to 0.0018 M, Ki(N1-[[2-(4-Chlorobenzoyl)hydrazino](tetrahydro-1H-pyrrol-1-yl)methylidene]-4-[5-(2-thienyl)-3-(trifluoromethyl)-1H-pyrazol-1-yl]benzene-1-sulfonamide) 1.95e-06 M
  - forward direction; tissue kidney; inhibited by Bestatin; rate law Noncompetitive inhibition; pH 8, 37 °C; concentration(Leu-p-nitroanilide) 0.00015 to 0.0018 M, Ki(Bestatin) 5.59e-06 M, concentration(unknown compound) 0.25 mg/ml, concentration(Bestatin) 1e-06 to 5e-05 M
Sus scrofa: membrane alanyl aminopeptidase (EC 3.4.11.2), ANPEP (P15145). Source: Discovery of potent and selective inhibitors of the Escherichia coli M1-aminopeptidase via multicomponent solid-phase synthesis of tetrazole-peptidomimetics (PMID 30544037).
  - forward direction; tissue kidney; inhibited by O-Benzyl-N-[(1-cyclohexyl-1H-tetrazol-5-yl)(4-methoxyphenyl)methyl]-L-tyrosine; concentration(Leu-pNA) 7.5e-05 M, concentration(O-Benzyl-N-[(1-cyclohexyl-1H-tetrazol-5-yl)(4-methoxyphenyl)methyl]-L-tyrosine) 3e-06 to 0.005 M, IC50(O-Benzyl-N-[(1-cyclohexyl-1H-tetrazol-5-yl)(4-methoxyphenyl)methyl]-L-tyrosine) 0.00158 ± 2e-05 M
  - forward direction; tissue kidney; inhibited by N-[(1-Cyclohexyl-1H-tetrazol-5-yl)(furan-2-yl)methyl]-L-tryptophan; IC50(N-[(1-Cyclohexyl-1H-tetrazol-5-yl)(furan-2-yl)methyl]-L-tryptophan) 0.002 ± 0.0005 M, concentration(N-[(1-Cyclohexyl-1H-tetrazol-5-yl)(furan-2-yl)methyl]-L-tryptophan) 2e-05 to 0.005 M, concentration(Leu-pNA) 7.5e-05 M
  - forward direction; tissue kidney; inhibited by N-[(1-Benzyl-1H-tetrazol-5-yl)(furan-2-yl)methyl]tryptophan; concentration(Leu-pNA) 7.5e-05 M, IC50(N-[(1-Benzyl-1H-tetrazol-5-yl)(furan-2-yl)methyl]tryptophan) 0.0061 ± 0.0007 M, concentration(N-[(1-Benzyl-1H-tetrazol-5-yl)(furan-2-yl)methyl]tryptophan) 3e-05 to 0.01 M

Reaction: H2O + Leu-p-nitroanilide <-> 4-Nitroaniline + Leucine (SABIO-RK)